Pathway figure: Innate immune recognition of viral vectorsSchematic illustration of major humoral and cellular innate immune pathways engaged by viral vector-based gene delivery
Paper: Reprogramming innate immunity through viral interference: A double-edged strategy for enhancing and containing gene therapies. Zheng Liu, et al. Mol Ther Nucleic Acids. 2026 Jun 16;37(2). PMC13090325, F1
Automatic matches of the figure's words to Homo sapiens gene names (unchecked): TLR2, C4A, TLR7, TLR8, CGAS, TLR3, ATF4, TLR9, MYD88, TBK1, MAVS, IL6, TNF, CCL2, CXCL8, CD86, CD80

Caption: Innate immune recognition of viral vectorsSchematic illustration of major humoral and cellular innate immune pathways engaged by viral vector-based gene delivery. Common viral vectors, including adenovirus (AdV), adeno-associated virus (AAV), lentivirus (LV), and herpes simplex virus (HSV), and retrovirus (RV), are shown interacting with innate immune components at different stages of administration and intracellular trafficking. In the extracellular compartment, viral particles may be bound by pre-existing antibodies and activate complement pathways, leading to opsonization and generation of inflammatory mediators. Following cellular entry, viral capsid proteins and nucleic acids are detected by pattern recognition receptors (PRRs), including surface and endosomal Toll-like receptors (TLR2, TLR3, TLR7/8, and TLR9), cytosolic RNA sensors RIG-I and MDA5, and the DNA sensor cGAS signaling through STING. These pathways signal through adaptor proteins and downstream kinases to activate NF-κB and interferon regulatory factors (IRFs). In parallel, viral nucleic acids and transgene expression can engage the integrated stress response (ISR), resulting in phosphorylation of eIF2α and regulation of protein translation
